Pathway figure: Regulatory interactions of the HSC model
Paper: Awakening the HSC: Dynamic Modeling of HSC Maintenance Unravels Regulation of the TP53 Pathway and Quiescence. Nensi Ikonomi, et al. Front Physiol. 2020;11:848. PMC7411231, F1
Possible Homo sapiens genes, matched automatically to the figure's text: TPO, ATM, CTNNB1, GSK3B, CDKN1A, MDM2, CDKN1B, GFI1, CDKN1C, BMI1, TP53, CCNE1, CDKN2D, CYCS, CDKN2A, CCND1

Caption: Regulatory interactions of the HSC model. External niche factors as well as regulations within the hematopoietic stem cells are summarized in one model. Regulatory activating interactions are depicted by arrows while bar-headed lines represent inhibiting regulations. Affected mechanisms and involved proteins are separated by colors.
